Type: synthetic organic

Targets:
Plasmodium falciparum phosphatidylinositol 4-kinase beta (pIC50 7.4; plasmodium yoelii; Sporozoite hepatocyte invasion assay; PMID 24284631)
Plasmodium falciparum phosphatidylinositol 4-kinase beta (pIC50 6.7; plasmodium cynomolgi; P. cynomolgi infected primary rhesus hepatocyte assay to assess activity against hypnozoites; PMID 24284631)
Plasmodium falciparum phosphatidylinositol 4-kinase beta (pIC50 6.7; plasmodium falciparum nf54; Parasite lactate dehydrogenase (pLDH) assay; PMID 24284631)
Plasmodium falciparum phosphatidylinositol 4-kinase beta (pIC50 7.5; plasmodium falciparum; SYBR Green assay; PMID 24284631)

Ligand: KDU691